Ganglioside GD3(d18:0)

SwissLipids class SLM:000758469.
Synonyms: N-acetyl-alpha-neuraminosyl-(2->8)-N-acetyl-alpha-neuraminosyl-(2->3)-beta-D-galactosyl-(1->4)-beta-D-glucosyl-(1<->1')-ceramide(d18:0)(2-)
Parent class: Ganglioside GD3
Formula: C53H90N3O29R
SMILES: O([C@@H]1[C@H]([C@H](O[C@@H]2[C@H](O[C@@H](OC[C@@H]([C@@H](CCCCCCCCCCCCCCC)O)NC(=O)*)[C@@H]([C@H]2O)O)CO)O[C@@H]([C@@H]1O)CO)O)[C@]3(O[C@]([C@@H]([C@H](C3)O)NC(C)=O)([C@@H]([C@H](O[C@]4(O[C@]([C@@H]([C@H](C4)O)NC(C)=O)([C@@H]([C@@H](CO)O)O)[H])C(=O)[O-])CO)O)[H])C([O-])=O
ChEBI: CHEBI:141663
Lipid structures in the class: 85